MNXR135851: Lysophospholipase L1 (2-acylglycerophosphoethanolamine, n-C16:1) (periplasm)

Reaction: 1-Acyl-sn-glycero-3-phosphoethanolamine hexadec-9-enoyl + H2O = sn-glycero-3-phosphoethanolamine + hexadecenoate
Not balanced or not checked.
Compounds:
- 1-Acyl-sn-glycero-3-phosphoethanolamine hexadec-9-enoyl (MNXM147671; seedM:cpd15317)
- H2O (WATER; mnx:WATER), H2O, charge 0, SMILES [H]O[H]
- sn-glycero-3-phosphoethanolamine (MNXM734941; chebi:143890), C5H14NO6P, charge 0, SMILES [NH3+]CCOP(=O)([O-])OC[C@H](O)CO
- hexadecenoate (MNXM900; seedM:cpd15237)
EC numbers: 3.1.1.5 (lysophospholipase)

The same reaction in each source database:
- ModelSEED rxn08807 (Lysophospholipase L1 (2-acylglycerophosphoethanolamine, n-C16:1) (periplasm); LPLIPAL1E161pp; Lysophospholipase L1 (2-acylglycerophosphoethanolamine, n-C16:1)): H2O + 1-Acyl-sn-glycero-3-phosphoethanolamine hexadec-9-enoyl = H+ + Glycerophosphoethanolamine + hexadecenoate
